Type: synthetic organic

Targets:
- OX1 receptor [HCRTR1] (antagonist; pKi 5.3; human; PMID 15261275)
- OX2 receptor [HCRTR2] (antagonist, selective; pKi 8.3; human; PMID 15261275)

Ligand: compound 11 [PMID: 15261275]